KRT14 (Homo sapiens): relations recorded in Comparative Toxicogenomics Database
Gene-to-gene relations here were derived automatically, often by joining two papers through a shared chemical. They need not mean that one gene acts on the other.

KRT14 has its expression controlled by ALB [PMID 15478392]; TGFB1 [PMID 30165855].
KRT14 has its state changed by ABCB1 [PMID 23896426, 25728017]; ABCG2 [PMID 23896426, 37660740]; ALAD [PMID 16341691, 19515364, 20510440, 23896426, 30025905, 30081045]; ALDH2 [PMID 23896426, 28212632]; BACH1 [PMID 23896426, 36096218]; CA1 [PMID 23720494, 23896426]; CASP6; EGF [PMID 1502195, 23896426]; ESR1 [PMID 23896426, 31689473]; FLOT1 [PMID 22669515, 25895662]; FLOT2 [PMID 22669515, 25895662]; GCLC [PMID 23896426]; GCLM [PMID 23896426, 25728017]; GSTT1 [PMID 23896426, 25728017]; HECTD4 [PMID 23896426, 28212632]; HSPA1B [PMID 16513158, 23896426]; IFNA1 [PMID 16005709, 23896426]; IFNA13 [PMID 16005709, 23896426]; IFNG [PMID 19306086, 23896426]; IL1A [PMID 1502195, 9278552, 23896426]; IL1B [PMID 1502195, 23896426]; IL6 [PMID 16513158, 20471814, 21333594, 23896426]; LEP [PMID 10965932, 23896426]; MCOLN1 [PMID 20864526, 23896426]; MIR182 [PMID 22045813, 23896426].
KRT14 has its state changed by MIR183 [PMID 22045813, 23896426]; MIR96 [PMID 22045813, 23896426]; MT1A [PMID 22995156, 23896426]; MT2A [PMID 20303360, 21328412, 22005883, 23896426]; MYL2 [PMID 23896426, 28212632]; NBDY [PMID 23720494, 23896426]; NGB [PMID 19154338, 23896426]; OGA; PPCDC [PMID 23720494, 23896426]; PSEN1 [PMID 21239495, 23896426]; SLC11A2 [PMID 12388109, 19306086, 22562489, 23896426, 25483413, 28904291]; SLC30A1 [PMID 18615482, 23896426]; SLC30A2 [PMID 17065149, 17126599, 17349999, 19494234, 19496757, 23896426]; SLC30A3 [PMID 17349999, 23896426]; SLC30A5 [PMID 17234632, 23896426]; SLC30A8 [PMID 16984975, 23896426]; SLC39A1 [PMID 11301334, 12888280, 14525987, 15322118, 17126599, 23896426 and 1 more]; SLC39A14 [PMID 23896426, 28904291]; SLC39A4 [PMID 12801924, 14709598, 15322118, 17126599, 17202136, 23896426]; SLC39A6 [PMID 12839489, 17126599, 18272141, 23896426]; SLC39A8 [PMID 18390834, 22345571, 23896426, 26102734, 34822840]; SLC47A1 [PMID 23896426, 27871888]; SLC47A2 [PMID 23896426, 27871888]; SLC4A7 [PMID 17687451, 23896426]; SLC8A1 [PMID 10329968, 23896426].
KRT14 has its state changed by STIM1 [PMID 23896426, 24953315]; TNF [PMID 7532385, 16513158, 19306086, 22345571, 23896426]; TRPC1 [PMID 23896426, 24953315]; TRPM7 [PMID 23896426, 30770447, 32080757]; TRPV5 [PMID 23896426, 23968883]; TRPV6 [PMID 21146870, 23896426, 23968883]; VDR [PMID 19515364, 20692022, 23433214, 23896426].
KRT14 is affected by 1-chloro-2,4-dinitrobenzene; 17beta-estradiol [PMID 30165855]; 2,2',5,5'-tetrachlorobiphenyl [PMID 36804509]; 2,3,7,8-tetrachlorodibenzodioxine [PMID 26971374, 37788135]; 9-cis-retinoic acid [PMID 8853895, 15982314]; Arsenic Trioxide [PMID 25419056]; N(alpha)-methyl-L-tryptophan [PMID 31054353]; PP2 [PMID 25051199]; Resveratrol [PMID 23557933]; Zinc deficiency; aflatoxin B1 [PMID 27153756]; all-trans-4-oxoretinoic acid [PMID 15982314]; all-trans-retinoic acid [PMID 15982314, 23830798]; alpha-naphthoflavone [PMID 25051199]; aristolochic acid A [PMID 33212167]; arsenite(3-) [PMID 22011395]; benzo[a]pyrene [PMID 27901495, 32234424]; bexarotene [PMID 8853895]; bis(2-chloroethyl) sulfide [PMID 11428621, 12880345, 12884408, 14644625, 18342354]; bisphenol A [PMID 29718440]; cadmium atom; cadmium dichloride [PMID 12160620]; cadmium sulfate [PMID 21783983]; chloropicrin [PMID 28476498]; diazinon [PMID 22964155].
KRT14 is affected by enzyme inhibitor [PMID 23301498]; folic acid [PMID 11723236]; glycidyl methacrylate [PMID 36641056]; imatinib methanesulfonate [PMID 15764042]; isotretinoin [PMID 15982314]; ivermectin [PMID 32959892]; lead(0); malathion [PMID 37047231]; methamphetamine [PMID 25290377]; nickel atom; pentane-2,3-dione [PMID 30710127]; phenyl isocyanate; silicon dioxide [PMID 25895662, 35288261]; sodium arsenite [PMID 19524636, 24068038, 34032870]; sulindac sulfide [PMID 16184548]; toluene 2,4-diisocyanate [PMID 15478392]; troglitazone [PMID 32822399].
KRT14 is in a complex with KRT5 [PMID 14681455, 22705788, 26181054].